Expression Changes in MAPK Signaling and Plant Hormone Signal Transduction Pathways Between VIGS and VIGS_D Plants
Mitogen-activated protein kinase (MAPK) gene family identification reveals GhMPK10-mediated regulation of abiotic stress tolerance through protein kinase signaling cascades in cotton. Yan Li, et al. BMC Plant Biol. 2025;25(NA). PMC12487297, F6

Expression Changes in MAPK Signaling and Plant Hormone Signal Transduction Pathways Between VIGS and VIGS_D Plants. The pathways were reconstructed based on the KEGG database. Abbreviations: PYR/PYL, Pyrabactin Resistance/Pyrabactin Resistance 1-Like; PP2C, Protein Phosphatase 2 C; ABF, ABA-Responsive Element Binding Factor; SNRK2, serine/threonine-protein kinase SRK2; MAPKKK, Mitogen-Activated Protein Kinase Kinase Kinase; MAPKK, Mitogen-Activated Protein Kinase Kinase; MAPK, Mitogen-Activated Protein Kinase; Green color indicate down-regulated, while red color indicate up-regulated genes. Treatment groups: WT = PYL156; WT_D = PYL156 under drought stress for 4 h; VIGS = PYL156:GhMPK10; VIGS_D = PYL156:GhMPK10 under drought stress for 4 h
